Type: peptide

Targets:
EP300 lysine acetyltransferase [EP300] (inhibitor, inhibition; pIC50 3.7; human; PMID 10882143)
lysine acetyltransferase 2B [KAT2B] (inhibitor, inhibition; pIC50 6.5; human; PMID 10882143)

Ligand: H3-CoA-20